LRFN4
Type: protein
Organism: Homo sapiens
Identifier: Q6PJG9
Protein name: Leucine-rich repeat and fibronectin type-III domain-containing protein 4

Targets:
1. LRFN4 up-regulates Neurite_outgrowth (phenotype) (indirect). PMID 21736948
2. LRFN4 up-regulates Synaptic_plasticity (phenotype) (indirect). PMID 21736948
3. LRFN4 up-regulates the activity of DLG4 by binding. PMID 21736948